MIR489 (microRNA 489)
Signalling relations curated in SPIKE. Organism: Homo sapiens.

- Downstream: MIR489 inhibits (-) GCA. Luciferase activity assay [Schoolmeesters 2009, PMID 19440384]
- Downstream: MIR489 inhibits (-) PEX7. RT-PCR [Schoolmeesters 2009, PMID 19440384]